cyclonite
Danio rerio, Comparative Toxicogenomics Database, MeSH C009160

Effects on cell and tissue processes:
- cyclonite results in increased larval locomotory behavior, in Embryo, Nonmammalian (PMID 36912926)
